Reaction: H(+) (MNXM1) + Didemethylcitalopram (MNXM7300) + O2 (MNXM735438) + H2O (WATER) = Citalopram aldehyde (MNXM3565) + NH4(+) (MNXM729302) + H2O2 (MNXM732620)
Mass and charge balanced.

The same reaction in each source database:
- BiGG: Hydrogen peroxide + Ammonium + Citalopram aldehyde = H2O H2O + O2 O2 + Didemethylcitalopram
- KEGG: Didemethylcitalopram + H2O + Oxygen <=> Citalopram aldehyde + Ammonia + Hydrogen peroxide
- ModelSEED: H2O + O2 + Didemethylcitalopram = NH3 + H2O2 + Citalopram aldehyde

Names: Didemethylcitalopram:oxygen oxidoreductase (deaminating); didemethylcitalopram:oxygen oxidoreductase(deaminating)(flavin-containing); R08348; didemethylcitalopram:oxygen; didemethylcitalopram:oxygen oxidoreductase (deaminating); oxidoreductase(deaminating)(flavin-containing); R_DDMCITALOR; monoamine oxidase
EC numbers: 1.4.3.4 (monoamine oxidase)
Source identifiers: BiGG DDMCITALOR, KEGG R08348, ModelSEED rxn11875, ModelSEED rxn34679
MetaNetX MNXR97217
